Pentose and glucuronate interconversion in Homo sapiens (Human)

Class: Carbohydrate metabolism

Member: FGGY carbohydrate kinase domain-containing protein, gene FGGY, UniProt Q96C11, EC 2.7.1.47
  D-ribulose + ATP => D-ribulose 5-phosphate + ADP + H(+) [RHEA:17601] PMID:27909055
  Evidence for the pathway: curator inference (PMID:27909055)
